Reaction: NAD+ + H2O + Veratraldehyde <-> NADH + H+ + 3,4-Dimethoxybenzoate (SABIO-RK)

Homo sapiens: aldehyde dehydrogenase (NAD+) (EC 1.2.1.3), ALDH2 (P05091). Source: Kinetics and Specificity of Human Liver Aldehyde Dehydrogenases toward Aliphatic, Aromatic, and Fused Polycyclic Aldehydes (PMID 8605195).
  - H2O + NAD+ + Veratraldehyde => H+ + NADH + 3,4-Dimethoxybenzoate; tissue liver; pH 9.5, 25 °C; Km(Veratraldehyde) 3.3e-07 ± 6e-08 M, kcat 1.417 ± 0.1167 s^-1